PhoM, Flavin-dependent monooxygenase (MITE MITE0000156; uniprot UPI0020464A74, genpept UPG58742.1)

Previously referenced retired MIBiG ID BGC0003093.

Reaction 1: monooxygenation. The monooxygenase PhoM is involved in C5 hydroxlation during biosynethesis of phomoxanthone A
  Cc1cc(O)c(C(=O)c2c(O)cccc2O)c(CO)c1 => CC1=CC(=O)C(C(=O)c2c(O)cccc2O)=C(CO)[C@@H]1O [intermediate]
  reaction SMARTS: [#6:1]-[#6:2]1:[#6:20]:[#6:17](-[#6:18]-[#8:19]):[#6:6](-[#6:7](-[#6:9]2:[#6:15](-[#8:16]):[#6:14]:[#6:13]:[#6:12]:[#6:10]:2-[#8:11])=[#8:8]):[#6:4](-[#8:5]):[#6:3]:1>>[#6:1]-[#6:2]1-[#6@@:20](/[#8])-[#6:17](-[#6:18]-[#8:19])=[#6:6](-[#6:7](-[#6:9]2:[#6:15](-[#8:16]):[#6:14]:[#6:13]:[#6:12]:[#6:10]:2-[#8:11])=[#8:8])-[#6:4](=[#8:5])-[#6:3]=1
  evidence: Heterologous expression; doi:10.1021/acs.orglett.2c01050

References: doi:10.1021/acs.orglett.2c01050